LPS lipid A biosynthesis in Burkholderia pseudomallei (strain 668)

Class: Bacterial outer membrane biogenesis

Member: Bifunctional protein GlmU, gene glmU (BURPS668_0324), UniProt A3N4V7, EC 2.7.7.23, 2.3.1.157
  alpha-D-glucosamine 1-phosphate + acetyl-CoA = N-acetyl-alpha-D-glucosamine 1-phosphate + CoA + H(+) [RHEA:13725]
  N-acetyl-alpha-D-glucosamine 1-phosphate + UTP + H(+) = UDP-N-acetyl-alpha-D-glucosamine + diphosphate [RHEA:13509]
  Cofactors: Mg(2+)
  Location: Cytoplasm
  Evidence for the pathway: by sequence model
Member: Lipid-A-disaccharide synthase, gene lpxB (BURPS668_2423), UniProt A3NAT4, EC 2.4.1.182
  a lipid X + a UDP-2-N,3-O-bis[(3R)-3-hydroxyacyl]-alpha-D-glucosamine = a lipid A disaccharide + UDP + H(+) [RHEA:67828]
  Evidence for the pathway: by sequence model
Member: UDP-3-O-acylglucosamine N-acyltransferase, gene lpxD (BURPS668_2426), UniProt A3NAT7, EC 2.3.1.191
  a UDP-3-O-[(3R)-3-hydroxyacyl]-alpha-D-glucosamine + a (3R)-hydroxyacyl-[ACP] = a UDP-2-N,3-O-bis[(3R)-3-hydroxyacyl]-alpha-D-glucosamine + holo-[ACP] + H(+) [RHEA:53836]
  Evidence for the pathway: by sequence model
